MNXR187026: reaction in the MetaNetX namespace

Reaction: adenine1408 in 16S rRNA + H2O = a 28S rRNA containing an apurinic site + adenine
Mass and charge balanced.

The same reaction in each source database:
- ModelSEED rxn46707: H2O + 16S-rRNA-adenine1408 = Adenine + AP-Site-Created
